Organism: Idiomarina loihiensis (strain ATCC BAA-735 / DSM 15497 / L2-TR)

Sub-pathway: 5-aminolevulinate from L-glutamyl-tRNA(Glu)
Step 1 of 2: Glutamyl-tRNA reductase, gene hemA (IL0926), UniProt Q5QV08, EC 1.2.1.70
  (S)-4-amino-5-oxopentanoate + tRNA(Glu) + NADP(+) = L-glutamyl-tRNA(Glu) + NADPH + H(+) [RHEA:12344]
  Function: Catalyzes the NADPH-dependent reduction of glutamyl-tRNA(Glu) to glutamate 1-semialdehyde (GSA).
  Evidence for the pathway: by sequence model
Step 2 of 2: Glutamate-1-semialdehyde 2,1-aminomutase, gene hemL (IL2245), UniProt Q5QVP9, EC 5.4.3.8
  (S)-4-amino-5-oxopentanoate = 5-aminolevulinate [RHEA:14265]
  Cofactors: pyridoxal 5'-phosphate
  Location: Cytoplasm
  Evidence for the pathway: by sequence model

Sub-pathway: coproporphyrinogen-III from 5-aminolevulinate
Step 2 of 4: Porphobilinogen deaminase, gene hemC (IL2558), UniProt Q5QUS3, EC 2.5.1.61
  4 porphobilinogen + H2O = hydroxymethylbilane + 4 NH4(+) [RHEA:13185]
  Cofactors: dipyrromethane
  Function: Tetrapolymerization of the monopyrrole PBG into the hydroxymethylbilane pre-uroporphyrinogen in several discrete steps.
  Evidence for the pathway: by sequence model
Step 4 of 4: Uroporphyrinogen decarboxylase, gene hemE (IL2306), UniProt Q5QVW3, EC 4.1.1.37
  uroporphyrinogen III + 4 H(+) = coproporphyrinogen III + 4 CO2 [RHEA:19865]
  Location: Cytoplasm
  Evidence for the pathway: by sequence model

Sub-pathway: protoporphyrinogen-IX from coproporphyrinogen-III (O2 route)
Step 1 of 1: Oxygen-dependent coproporphyrinogen-III oxidase, gene hemF (IL0023), UniProt Q5QXJ4, EC 1.3.3.3
  coproporphyrinogen III + O2 + 2 H(+) = protoporphyrinogen IX + 2 CO2 + 2 H2O [RHEA:18257]
  Cofactors: a divalent metal cation
  Location: Cytoplasm
  Evidence for the pathway: by sequence model

Pathway: protoporphyrin-IX biosynthesis (porphyrin-containing compound metabolism) in Idiomarina loihiensis (strain ATCC BAA-735 / DSM 15497 / L2-TR).
